Alpha9 beta1 integrin signaling events
Source: NCI Pathway Interaction Database, through Pathway Commons. Organism: Homo sapiens.
Genes (36): ADAM12, ADAM15, ADAM2, ADAM8, BCAR1, CSF2, CSF2RA, CTNNA1, CTNNB1, F13A1, FN1, GAB1, HSP90AA1, HSP90AB1, ITGA9, ITGB1, KCNJ15, NOS2, NOS3, PAOX, PRKACA, PRKG1, PTPN1, PTPN11, PTPN2, PXN, RAC1, SAT1, SPP1, SRC, TGM2, TNC, VCAM1, VEGFA, VEGFC, VEGFD
Small molecules (11): 17beta-hydroxy-5alpha-androstan-3-one; 3-acetamidopropanal; GTP; L-arginine; L-citrulline; hydrogen peroxide; nitric oxide; putrescine; spermidine; spermine; testosterone
The pairs below are inferred automatically from reactions and complexes. Any citations are for those, not for the pair itself.

Binary relations derived from the pathway's reactions:
Each of spermine, spermidine affects KCNJ15.
GTP affects SRC [PMID 7513258, 10397732, 10675331, 11136732, 11160627, 11230698 and 18 more].
17beta-hydroxy-5alpha-androstan-3-one affects SRC [PMID 7513258, 10397732, 10675331, 11136732, 11257116, 11532961 and 14 more].
testosterone affects SRC [PMID 7513258, 10397732, 10675331, 11136732, 11257116, 11532961 and 13 more].
BCAR1 changes the state of RAC1 [PMID 7479768, 7627555, 7721814, 7753201, 7980444, 8276860 and 203 more].
GAB1 changes the state of CTNNA1, CTNNB1 [PMID 10376602, 10376603, 10908731, 11029009, 11029403, 11044445 and 14 more]; PRKG1 [PMID 10376602, 10376603, 10908731, 11029009, 11029403, 11044445 and 14 more]; RAC1 [PMID 1374684, 1381348, 1652056, 2466336, 2833705, 7479768 and 354 more].
Each of HSP90AA1, HSP90AB1, NOS2, NOS3, PTPN11 changes the state of CTNNA1, CTNNB1 [PMID 10376602, 10376603, 10908731, 11029009, 11029403, 11044445 and 14 more]; PRKG1 [PMID 10376602, 10376603, 10908731, 11029009, 11029403, 11044445 and 14 more].
Each of ITGA9, SAT1, TNC changes the state of KCNJ15 [PMID 7969496, 8521810, 8648298, 10390363, 18480266, 19620244].
ITGB1 changes the state of KCNJ15 [PMID 7969496, 8521810, 8648298, 10390363, 18480266, 19620244]; SRC [PMID 10228160, 11238661, 16227616, 17363377, 21071450, 32818624].
PAOX changes the state of PTPN1 [PMID 8584670, 9624118, 11297536, 11864611, 12398765, 12802338 and 3 more]; PTPN2 [PMID 8584670, 12398765, 15192089, 18480266].
PRKACA changes the state of CTNNA1 [PMID 10376602, 10376603, 10908731, 11029009, 11029403, 11044445 and 14 more]; CTNNB1 [PMID 9065402, 10376602, 10376603, 10908731, 11029009, 11029403 and 185 more]; PRKG1 [PMID 10376602, 10376603, 10908731, 11029009, 11029403, 11044445 and 14 more].
SRC changes the state of BCAR1 [PMID 8621540, 10446041, 10753828, 11257116, 11369622, 11604500 and 36 more].
VEGFA changes the state of SRC [PMID 7513258, 10397732, 10675331, 11136732, 11257116, 11532961 and 16 more].
ITGA9 controls phosphorylation of SRC [PMID 17363377, 21071450].
ITGB1 controls phosphorylation of SRC [PMID 10228160, 11238661, 16227616, 17363377, 21071450].
SRC controls phosphorylation of BCAR1 [PMID 10446041, 10753828, 11257116, 11369622, 12590707, 12601080 and 29 more]; NOS2 [PMID 16116474, 19470583, 19875457, 23312004].
TNC controls phosphorylation of SRC [PMID 7513258, 10397732, 10675331, 11136732, 11257116, 11532961 and 13 more].
VEGFA controls phosphorylation of SRC [PMID 7513258, 10397732, 10675331, 11136732, 11257116, 11532961 and 15 more].
Each of ITGA9, ITGB1, TNC catalyses a step that precedes the step catalysed by PAOX [PMID 8584670, 12398765, 18480266].
SAT1 catalyses a step that precedes the step catalysed by PAOX [PMID 7873553, 8584670, 12398765, 18480266].
L-arginine is consumed under control of GAB1, HSP90AA1, HSP90AB1, NOS2, NOS3, PRKACA, PTPN11 [PMID 10376602, 10376603, 10908731, 11029009, 11029403, 11044445 and 13 more].
spermidine is consumed under control of PAOX [PMID 8584670, 12398765, 18480266].
L-arginine is used to produce L-citrulline, nitric oxide [PMID 10376602, 10376603, 10908731, 11029009, 11029403, 11044445 and 13 more].
spermidine is used to produce 3-acetamidopropanal, hydrogen peroxide, putrescine [PMID 8584670, 12398765, 18480266].
Each of GAB1, HSP90AB1, PRKACA, PTPN11 controls production of L-citrulline, nitric oxide [PMID 10376602, 10376603, 10908731, 11029009, 11029403, 11044445 and 13 more].
HSP90AA1 controls production of L-citrulline [PMID 10376602, 10376603, 10908731, 11029009, 11029403, 11044445 and 13 more]; nitric oxide [PMID 7526779, 8782602, 9173876, 10376602, 10376603, 10908731 and 22 more].
NOS2 controls production of L-citrulline [PMID 10376602, 10376603, 10908731, 11029009, 11029403, 11044445 and 13 more]; nitric oxide [PMID 7526779, 7692964, 8782602, 8910438, 8975779, 9173876 and 89 more].
NOS3 controls production of L-citrulline [PMID 7545544, 7558036, 10376602, 10376603, 10908731, 11029009 and 15 more]; nitric oxide [PMID 7515611, 7526779, 7545544, 7558036, 8782602, 9173876 and 42 more].
PAOX controls production of hydrogen peroxide [PMID 8584670, 9359869, 11454677, 12398765, 12477380, 18480266]; putrescine [PMID 8584670, 12398765, 18480266]; 3-acetamidopropanal [PMID 8584670, 12398765, 12477380, 18480266].
Found in complexes with one another: ITGA9, ITGB1, PXN, TNC [PMID 8798654, 9565552, 10209034, 10944520, 11882657, 12297042 and 5 more].
Found in complexes with one another: CSF2, CSF2RA, ITGA9, ITGB1 [PMID 9516124, 12393492, 14681455, 15561601, 18692472, 23046136 and 1 more].
Found in complexes with one another: ITGA9, ITGB1, SAT1, TNC.
Found in complexes with one another: ADAM12, ITGA9, ITGB1 [PMID 10944520].
Found in complexes with one another: ADAM15, ITGA9, ITGB1 [PMID 9914169, 11882657].
Found in complexes with one another: ADAM2, ITGA9, ITGB1.
Found in complexes with one another: ADAM8, ITGA9, ITGB1 [PMID 16995821].
Found in complexes with one another: F13A1, ITGA9, ITGB1.
Found in complexes with one another: FN1, ITGA9, ITGB1 [PMID 10684262, 12902636].
Found in complexes with one another: ITGA9, ITGB1, SPP1 [PMID 7532190, 16005200].
Found in complexes with one another: ITGA9, ITGB1, TGM2 [PMID 10684262].
Found in complexes with one another: ITGA9, ITGB1, VCAM1 [PMID 10209034, 10623819].
Found in complexes with one another: ITGA9, ITGB1, VEGFA [PMID 15590642].
Found in complexes with one another: ITGA9, ITGB1, VEGFC [PMID 15590642].
Found in complexes with one another: ITGA9, ITGB1, VEGFD [PMID 15590642].